Wnt3 (MGI:MGI:98955)
GO-CAM causal activity model. Organism: Mus musculus.

Annotated activities:
- Wnt3 acts causally upstream of or within limb development (results in development of hindlimb bud apical ectodermal ridge) [mutant phenotype: PMID 12569130]
- Wnt3 acts causally upstream of or within gamete generation [genetic interaction: PMID 23469192]
- Wnt3 acts causally upstream of or within limb development (results in development of forelimb bud apical ectodermal ridge) [mutant phenotype: PMID 12569130]
- Wnt3 acts causally upstream of or within dorsal/ventral axis specification (occurs in forelimb bud) [mutant phenotype: PMID 12569130]
- Wnt3 acts causally upstream of or within positive regulation of collateral sprouting in absence of injury [direct assay: PMID 18716223]
- Wnt3 acts causally upstream of or within positive regulation of gene expression [direct assay: PMID 19690384]
- Wnt3 acts causally upstream of or within animal organ morphogenesis [author statement supported by traceable reference: PMID 9889131]
- Wnt3 acts causally upstream of or within anterior/posterior pattern specification (occurs in embryo) [mutant phenotype: PMID 10431240]
- Wnt3 acts causally upstream of or within dorsal/ventral axis specification (occurs in hindlimb bud) [mutant phenotype: PMID 12569130]
- Wnt3 acts causally upstream of or within axon guidance [direct assay: PMID 18716223]
- Wnt3 acts causally upstream of or within head morphogenesis [genetic interaction: PMID 18403408]
- Wnt3 acts causally upstream of or within canonical Wnt signaling pathway (occurs in embryo) [genetic interaction: PMID 18403408]
- Wnt3 acts causally upstream of or within embryonic hindlimb morphogenesis (results in morphogenesis of hindlimb) [mutant phenotype: PMID 12569130]
- Wnt3 acts causally upstream of or within cell-cell signaling [author statement supported by traceable reference: PMID 9889131]
- Wnt3 acts causally upstream of or within negative regulation of axon extension involved in axon guidance [direct assay: PMID 18716223]
- Wnt3 acts causally upstream of or within anatomical structure formation involved in morphogenesis (results in formation of anatomical entity primitive streak) [mutant phenotype: PMID 10431240]
- Wnt3 acts causally upstream of or within anterior/posterior axis specification (occurs in embryo) [mutant phenotype: PMID 18028899]
- Wnt3 acts causally upstream of or within Spemann organizer formation at the anterior end of the primitive streak (results in formation of anatomical entity node) [mutant phenotype: PMID 10431240]
- Wnt3 acts causally upstream of or within mesoderm formation (results in formation of anatomical entity embryo mesoderm) [mutant phenotype: PMID 10431240]
- Wnt3 acts causally upstream of or within embryonic forelimb morphogenesis (results in morphogenesis of forelimb) [mutant phenotype: PMID 12569130]
- Wnt3 acts causally upstream of or within signal transduction [author statement supported by traceable reference: PMID 9889131]
- Wnt3 has protein binding [physical interaction: PMID 10866835]
- Wnt3 has signaling receptor binding [author statement supported by traceable reference: PMID 9889131]
Other statements:
- Wnt3 (located in extracellular matrix) [direct assay: PMID 8167409]